benzene oxide
Rattus norvegicus, Comparative Toxicogenomics Database, MeSH C023372

Benzene oxide binds to protein:
- Alb (PMID 10746935)
